Possible Homo sapiens genes, matched automatically to the figure's text: MIR200C, ZFPM2, PIK3CA, PIK3CB, PIK3CD, PIK3CG, PIK3R3, PIK3R4, PIK3R5, PIK3R6, PIK3R1, PIK3R2, AKT1, AKT2, AKT3, COL6A1, COL6A2, COL6A3, COL6A5, COL6A6, COL7A1, COL8A1, COL8A2, COL9A1, COL9A2, COL9A3, COL10A1, COL11A1, COL11A2, COL12A1, COL13A1, COL14A1, COL15A1, COL16A1, COL17A1, COL18A1, COL19A1, COL20A1, COL21A1, COL22A1, COL23A1, COL24A1, COL25A1, COL26A1, COL27A1, COL28A1, COL1A1, COL1A2, COL4A1, COL4A2, COL4A3, COL4A4, COL4A5, COL4A6, COL5A1, COL5A2, COL5A3, EGF

Caption: Schematic model of miR-200c accelerating hepatic stellate cell-induced liver fibrosis via targeting the FOG2/PI3K pathway. miR-200c activates HSCs and finally accelerates the progression of liver fibrosis via downregulation of FOG2 protein synthesis, activation of PI3K/Akt signaling. Autocrine activation of EGF signaling may also be a mechanism of miR-200c-mediated HSCs activation.
Paper: miR-200c Accelerates Hepatic Stellate Cell-Induced Liver Fibrosis via Targeting the FOG2/PI3K Pathway. Tengfei Ma, et al. Biomed Res Int. 2017;2017:2670658. PMC5485280, F4
Pathway figure: Schematic model of miR-200c accelerating hepatic stellate cell-induced liver fibrosis via targeting the FOG2/PI3K pathway
